One subsystem of Recon3D flux-consistent model, a genome-scale metabolic model of Homo sapiens, version 3.01: 185 reactions and 57 genes (part 2 of 2).

- (25R)-3Alpha,7Alpha,12Alpha-Trihydroxy-5Beta-Cholestan-26-Oyl Coenzyme A -> (25S)-3Alpha,7Alpha,12Alpha-Trihydroxy-5Beta-Cholestan-26-Oyl Coenzyme A in the peroxisome. Alpha-Methylacyl Coenzyme A Racemase (EC 5.1.99.4), encoded by AMACR or AMACR. see Russell bile acid biosynthesis review uniprot NJ
- Oxygen + Flavin Adenine Dinucleotide Reduced + (25S)-3Alpha,7Alpha,12Alpha-Trihydroxy-5Beta-Cholestan-26-Oyl Coenzyme A -> Flavin Adenine Dinucleotide Oxidized + 2 Water + 3Alpha,7Alpha,12Alpha-Trihydroxy-5Beta-Cholest-24-Enoyl Coenzyme A in the peroxisome. Acyl-Coenzyme A Oxidase 2, Branched Chain (EC 1.3.3.6), encoded by ACOX2. noted in uniprot to have FAD as cofactor - further reaction specific lit evidence not found to support or contradict, see Baumgart et al PNAS (1996) 93: 13748-13753 NJ
- Proton + Oxygen + 3Alpha,7Alpha,12Alpha-Trihydroxy-5Beta-Cholest-24-Enoyl Coenzyme A + Nicotinamide Adenine Dinucleotide Phosphate - Reduced -> Water + Nicotinamide Adenine Dinucleotide Phosphate + 3A,7A,12A-Trihydroxy-5B-24-Oxocholestanoyl Coenzyme A in the peroxisome. Hydroxysteroid (17-Beta) Dehydrogenase 4 (EC 3.10.1.1), encoded by HSD17B4. see Russell bile acid synthesis review paper in human recon citation db adamanski et al Steroids (1997) 62:159 notes cofactor NADP/NADPH use
- Coenzyme A + 3A,7A,12A-Trihydroxy-5B-24-Oxocholestanoyl Coenzyme A -> Choloyl Coenzyme A + Propanoyl Coenzyme A in the peroxisome. Peroxisomal Thiolase 2 (EC 2.3.1.176), encoded by SCP2. SCP has two transcripts, second isoform specific to peroxisomes, first is specific for cyt and mit need to double check stoichiometry - reaction cofactors (additional coa + release of prop coa) from BM (Roche) Biochemical Pathways NJ
- Glycine + Choloyl Coenzyme A -> Coenzyme A + Glycocholate in the peroxisome. Bile Acid Coenzyme A: Amino Acid N-Acyltransferase (EC 2.3.1.65), encoded by BAAT. glycine or taurine as substrates, produces glycocholic or taurocholic acids respectively NJ
- Choloyl Coenzyme A + Taurine -> Coenzyme A + Taurocholic acid in the peroxisome. Bile Acid Coenzyme A: Amino Acid N-Acyltransferase (EC 2.3.1.65), encoded by BAAT. glycine or taurine as substrates, produces glycocholic or taurocholic acids respectively NJ
- Water + Choloyl Coenzyme A <-> Proton + Coenzyme A + Cholate in the peroxisome. Palmitoyl Coenzyme A Hydrolase (EC 3.1.2.2), encoded by ACOT8 or ACOT4 or BAAT. PMID 10817395, 10944470, 11454857, 11673457. IT - fixed proton
- Water + 3Alpha,7Alpha,12Alpha-Trihydroxy-5Beta-Cholest-24-Enoyl Coenzyme A -> (24R,25R)-3Alpha,7Alpha,12Alpha,24-Tetrahydroxy-5Beta-Cholestan-26-Oyl Coenzyme A in the peroxisome. (24R, 25R)-3Alpha, 7Alpha, 12Alpha, 24-Tetrahydroxy-5Beta-Cholestanoyl- Coenzyme A Hydro-Lyase Bile Acid Biosynthesis (EC 4.2.1.107), encoded by HSD17B4. PMID 11330072.
- Nicotinamide Adenine Dinucleotide + (24R,25R)-3Alpha,7Alpha,12Alpha,24-Tetrahydroxy-5Beta-Cholestan-26-Oyl Coenzyme A -> Proton + Nicotinamide Adenine Dinucleotide - Reduced + 3A,7A,12A-Trihydroxy-5B-24-Oxocholestanoyl Coenzyme A in the peroxisome. Hydroxysteroid (17-Beta) Dehydrogenase 4 Bile Acid Biosynthesis (EC 1.1.1.35), encoded by HSD17B4. PMID 11330072.
- Oxygen + (25R)-3Alpha,7Alpha,12Alpha-Trihydroxy-5Beta-Cholestan-26-Oyl Coenzyme A -> Hydrogen Peroxide + 3Alpha,7Alpha,12Alpha-Trihydroxy-5Beta-Cholest-24-Enoyl Coenzyme A in the peroxisome. Acyl-Coenzyme A Dehydrogenase Family, Member 9 Bile Acid Biosynthesis (EC 1.3.3.6), encoded by ACAD9. PMID 11356170, 8943006.
- Adenosine Triphosphate + Coenzyme A + 3Alpha,7Alpha,12Alpha-Trihydroxy-5Beta-Cholestanoate -> (25R)-3Alpha,7Alpha,12Alpha-Trihydroxy-5Beta-Cholestan-26-Oyl Coenzyme A + Adenosine Monophosphate + Diphosphate in the endoplasmic reticulum. Very-Long-Chain-Fatty-Acid Coenzyme A Ligase (EC 6.2.1.7), encoded by SLC27A2. from uniprot  and lit - see human recon lit refs divalent cation requirement - unclear which one, reaction inhibited in the presence of EDTA (may just be MgATP or MgATP) - see Kelley and Vessey Biochimica et Biophysica Acta (1994) 1209: 51-55 temporarily will have H+ balance reaction NJ
- Ammonium + Adenosine Triphosphate + Xanthylic Acid -> 2 Proton + Adenosine Monophosphate + Diphosphate + Guanosine-5'-Monophosphate in the cytosol. Xanthosine-5-Phosphate:Ammonia Ligase (AMP-Forming) (EC 6.3.4.1), encoded by GMPS. PMID 6260205, 6698284, 7559506, 7706277, 8089153.
- Adenosine Triphosphate + Coenzyme A + Cholate -> Adenosine Monophosphate + Diphosphate + Choloyl Coenzyme A in the endoplasmic reticulum. Cholate:Coa Ligase (AMP-Forming) Bile Acid Biosynthesis (EC 6.2.1.7), encoded by SLC27A5. PMID 10749848, 10884298, 438652.
- Glycine + Choloyl Coenzyme A <-> Coenzyme A + Glycocholate in the cytosol. Choloyl Coenzyme A:Glycine N-Choloyltransferase Bile Acid Biosynthesis (EC 2.3.1.65), encoded by BAAT. PMID 10884298, 12239217, 12543708, 15026425, 3741411, 6884990.
- 3'-Phosphoadenylyl Sulfate + Glycocholate -> Proton + Adenosine 3,5-Bismonophosphate + Glycocholic acid 3-sulfate in the cytosol. Glycocholic acid sulfotransferase (EC 2.8.2.14), encoded by SULT2A1. PMID 16949895, 19131563, 25210150. Sulfotransferase-2A1 catalyzes the formation of bile acid sulfates (BA-sulfates) for conjugated and unconjugated bile acids. Bile acid sulfation occurs mainly in the liver but is also detected in the small intestine.
- Taurine + Choloyl Coenzyme A <-> Coenzyme A + Taurocholic acid in the cytosol. Choloyl Coenzyme A:Glycine N-Choloyltransferase Bile Acid Biosynthesis (EC 2.3.1.65), encoded by BAAT. PMID 10884298, 12239217, 12543708, 15026425, 3741411, 6884990.
- 3'-Phosphoadenylyl Sulfate + Taurocholic acid -> Proton + Adenosine 3,5-Bismonophosphate + Taurocholic acid 3-sulfate in the cytosol. Taurocholic acid sulfotransferase (EC 2.8.2.14), encoded by SULT2A1. PMID 16949895, 19131563, 25210150. Sulfotransferase-2A1 catalyzes the formation of bile acid sulfates (BA-sulfates) for conjugated and unconjugated bile acids. Bile acid sulfation occurs mainly in the liver but is also detected in the small intestine.
- Adenosine Triphosphate + Coenzyme A + Chenodeoxycholate -> Adenosine Monophosphate + Diphosphate + Chenodeoxycholoyl Coenzyme A in the endoplasmic reticulum. Chenodeoxycholate:Coa Ligase (AMP-Forming) Bile Acid Biosynthesis (EC 6.2.1.7), encoded by SLC27A5 or SLC27A2. PMID 10749848, 10884298, 15026425, 438652, 6173037.
- Water + Choloyl Coenzyme A -> Proton + Coenzyme A + Cholate in the cytosol. Palmitoyl Coenzyme A Hydrolase (EC 3.1.2.2), encoded by ACOT6 or ACOT1 or BAAT or ACOT8. PMID 10817395, 10944470, 11454857, 11673457. IT - fixed proton
- Water + Nicotinamide Adenine Dinucleotide Phosphate + Cholate -> Oxygen + Proton + Nicotinamide Adenine Dinucleotide Phosphate - Reduced + Deoxycholate in the cytosol. RE2112, no gene assigned. PMID 11344576, 12393855.
- Adenosine Triphosphate + Coenzyme A + Deoxycholate -> Adenosine Monophosphate + Diphosphate + Deoxycholoyl Coenzyme A in the cytosol. Cholate- Coenzyme A Ligase (EC 6.2.1.7), no gene assigned. PMID 6639941.
- Taurine + Deoxycholoyl Coenzyme A <-> Proton + Coenzyme A + Taurodeoxycholic Acid in the cytosol. Bile Acid-CoA:Amino Acid N-Acyltransferase (EC 2.3.1.65), encoded by BAAT. PMID 10884298, 11980911.
- 3'-Phosphoadenylyl Sulfate + Taurodeoxycholic Acid -> Proton + Adenosine 3,5-Bismonophosphate + Taurodeoxycholic acid 3-sulfate in the cytosol. Taurodeoxycholic acid sulfotransferase (EC 2.8.2.14), encoded by SULT2A1. PMID 16949895, 19131563, 25210150. Sulfotransferase-2A1 catalyzes the formation of bile acid sulfates (BA-sulfates) for conjugated and unconjugated bile acids. Bile acid sulfation occurs mainly in the liver but is also detected in the small intestine.
- Proton + Glycine + Deoxycholate <-> Water + Glycodeoxycholic Acid in the cytosol. Glycodeoxycholate Amidohydrolase (EC 3.5.1.24), no gene assigned. KEGG R04486.
- 3'-Phosphoadenylyl Sulfate + Glycodeoxycholic Acid -> Proton + Adenosine 3,5-Bismonophosphate + Glycodeoxycholic acid 3-sulfate in the cytosol. Glycodeoxycholic acid sulfotransferase (EC 2.8.2.14), encoded by SULT2A1. PMID 16949895, 19131563, 25210150. Sulfotransferase-2A1 catalyzes the formation of bile acid sulfates (BA-sulfates) for conjugated and unconjugated bile acids. Bile acid sulfation occurs mainly in the liver but is also detected in the small intestine.
- Oxygen + Proton + Nicotinamide Adenine Dinucleotide Phosphate - Reduced + Deoxycholate -> 2 Water + Nicotinamide Adenine Dinucleotide Phosphate + 3-dehydro-Deoxycholate in the cytosol. 3-dehydro-deoxycholic acid formation (EC 1.14.13.97), encoded by CYP3A4. PMID 15708356, 17263554. CYP3A4 converts LCA, DCA, CDCA, and CA into 3-dehydro bile acids.CYP3A4 is also expressed in the small and large intestine. AH
- Uridine-5'-Diphosphate-Glucuronate + Deoxycholate -> Uridine Diphosphate + Deoxycholic acid-24glucuronide, CDA-24G in the cytosol. UDP-Glucuronosyltransferase (UGT) cytosolic (deoxycholic acid) (EC 2.4.1.17), encoded by UGT2B7 or UGT2A1. PMID 23756265, 21995321. UGT2B7 (weakly) in the liver and sIEC and UGT2A1 in the sIEC form DCA-24glucuronide (DCA-24G) . AH
- Uridine-5'-Diphosphate-Glucuronate + Deoxycholate -> Uridine Diphosphate + Deoxycholic acid-3glucuronide, CDA-3G in the cytosol. UDP-Glucuronosyltransferase (UGT) cytosolic (deoxycholic acid) (EC 2.4.1.17), encoded by UGT2B7 or UGT2A1. PMID 23756265, 21995321. UGT2B7 (weakly) in the liver and sIEC and UGT2A1 in the sIEC form DCA-3glucuronide (DCA-3G) . AH
- 3'-Phosphoadenylyl Sulfate + Deoxycholate -> Proton + Adenosine 3,5-Bismonophosphate + Deoxycholic acid 3-sulfate in the cytosol. Deoxycholic acid sulfotransferase (EC 2.8.2.14), encoded by SULT2A1. PMID 16949895, 19131563, 25210150. Sulfotransferase-2A1 catalyzes the formation of bile acid sulfates (BA-sulfates) for conjugated and unconjugated bile acids. Bile acid sulfation occurs mainly in the liver but is also detected in the small intestine.
- Oxygen + Proton + Nicotinamide Adenine Dinucleotide Phosphate - Reduced + Cholate -> 2 Water + Nicotinamide Adenine Dinucleotide Phosphate + 3-Dehydrocholic acid; 3oxo-7alpha,12alpha-Dihydroxy-5beta-cholan-24-oic acid in the cytosol. 3-dehydrocholic acid formation (EC 1.14.13.97), encoded by CYP3A4. PMID 15708356, 17263554. CYP3A4 converts LCA, DCA, CDCA, and CA into 3-dehydro bile acids.CYP3A4 is also expressed in the small and large intestine. AH
- Cholate + Uridine-5'-Diphosphate-Glucuronate -> Uridine Diphosphate + Cholic acid-24glucuronide, CA-24G in the cytosol. UDP-Glucuronosyltransferase (UGT) cytosolic (cholic acid) (EC 2.4.1.17), encoded by UGT2A1. PMID 10529008, 8244999, 21995321, 23756265. UDP-glucuronosyltransferase UGT2A1 converts cholic acid (CA) to CA-24glucuronide (CA-24G). UGT2A1 is expressed in the sIEC. AH
- 3'-Phosphoadenylyl Sulfate + Cholate -> Proton + Adenosine 3,5-Bismonophosphate + Cholic acid 3-sulfate in the cytosol. Cholic acid sulfotransferase (EC 2.8.2.14), encoded by SULT2A1. PMID 16949895, 19131563, 25210150. Sulfotransferase-2A1 catalyzes the formation of bile acid sulfates (BA-sulfates) for conjugated and unconjugated bile acids. Bile acid sulfation occurs mainly in the liver but is also detected in the small intestine.
- Water + Nicotinamide Adenine Dinucleotide Phosphate + Cholate -> Oxygen + Proton + Nicotinamide Adenine Dinucleotide Phosphate - Reduced + Deoxycholate in the endoplasmic reticulum. RE2112R (EC 3.3.2.9), encoded by CYP7A1. PMID 11344576, 12393855.
- Adenosine Triphosphate + Coenzyme A + Deoxycholate -> Adenosine Monophosphate + Diphosphate + Deoxycholoyl Coenzyme A in the endoplasmic reticulum. Cholate- Coenzyme A Ligase (EC 6.2.1.7), encoded by SLC27A5. PMID 6639941. IT - fixed proton
- Uridine-5'-Diphosphate-Glucuronate + Deoxycholate -> Uridine Diphosphate + Deoxycholic acid-24glucuronide, CDA-24G in the endoplasmic reticulum. UDP-Glucuronosyltransferase (UGT) ER (deoxycholic acid) (EC 2.4.1.17), encoded by UGT2B7 or UGT2A1. PMID 23756265, 21995321. UGT2B7 (weakly) in the liver and sIEC and UGT2A1 in the sIEC form DCA-24glucuronide (DCA-24G) . AH
- Uridine-5'-Diphosphate-Glucuronate + Deoxycholate -> Uridine Diphosphate + Deoxycholic acid-3glucuronide, CDA-3G in the endoplasmic reticulum. UDP-Glucuronosyltransferase (UGT) ER (deoxycholic acid) (EC 2.4.1.17), encoded by UGT2B7 or UGT2A1. PMID 23756265, 21995321. UGT2B7 (weakly) in the liver and sIEC and UGT2A1 in the sIEC form DCA-3glucuronide (DCA-3G) . AH
- Oxygen + Proton + Nicotinamide Adenine Dinucleotide Phosphate - Reduced + Lithocholate -> Water + Nicotinamide Adenine Dinucleotide Phosphate + Deoxycholate in the cytosol. RE2636 (EC 1.11.1.7), no gene assigned. PMID 11980911.
- Oxygen + Proton + Nicotinamide Adenine Dinucleotide Phosphate - Reduced + Lithocholate -> Water + Nicotinamide Adenine Dinucleotide Phosphate + Deoxycholate in the endoplasmic reticulum. RE2636 (EC 1.11.1.7), encoded by CYP8B1. PMID 11980911.
- Adenosine Triphosphate + Taurine + Lithocholate -> Proton + Adenosine Monophosphate + Diphosphate + Taurolithocholate in the cytosol. Bile Acid-CoA:Amino Acid N-Acyltransferase (EC 2.3.1.65), encoded by BAAT. PMID 11980911.
- 3'-Phosphoadenylyl Sulfate + Taurolithocholate -> Proton + Adenosine 3,5-Bismonophosphate + Sulfotaurolithocholate in the cytosol. Taurolithocholic Acid 3-Sulfate, encoded by SULT2A1. PMID 19131563, 16949895.
- Adenosine Triphosphate + Taurine + Lithocholate -> Proton + Adenosine Monophosphate + Diphosphate + Taurolithocholate in the peroxisome. Bile Acid-CoA:Amino Acid N-Acyltransferase (EC 2.3.1.65), encoded by BAAT. PMID 11980911.
- Adenosine Triphosphate + Glycine + Lithocholate -> Proton + Adenosine Monophosphate + Diphosphate + Glycolithocholate in the cytosol. Bile Acid-CoA:Amino Acid N-Acyltransferase (EC 2.3.1.65), encoded by BAAT. PMID 11980911.
- 3'-Phosphoadenylyl Sulfate + Glycolithocholate -> Proton + Adenosine 3,5-Bismonophosphate + Sulfoglycolithocholate in the cytosol. Formation of Sulfoglycolithocholate, encoded by SULT2A1. PMID 19131563, 16949895.
- Water + Sulfoglycolithocholate -> Proton + Sulfate + Glycolithocholate in the cytosol. Steryl-Sulfatase (EC 3.1.6.2), encoded by STS. PMID 1606923, 10049998.
- Coenzyme A + 3A,7A,12A-Trihydroxy-5B-24-Oxocholestanoyl Coenzyme A -> Propanoyl Coenzyme A + Choloyl Coenzyme A in the mitochondrion. Propanoyl Coenzyme A C-Acyltransferase (EC 2.3.1.176, 2.3.1.16), encoded by ACAA1 or SCP2 or MYO5B. PMID 1121274, 11356164, 6378901. KEGG R03719.
- Water + Choloyl Coenzyme A <-> Proton + Coenzyme A + Cholate in the mitochondrion. Palmitoyl Coenzyme A Hydrolase (EC 3.1.2.2), encoded by ACOT2 or ACOT7. PMID 10817395, 10944470, 11454857, 11673457. IT - fixed proton
- Water + Propanoyl Coenzyme A -> Proton + Coenzyme A + Propionate in the mitochondrion. Palmitoyl Coenzyme A Hydrolase (EC 3.1.2.2), encoded by ACOT2 or ACOT7. PMID 11013297. IT - fixed proton
- Oxygen + Proton + Nicotinamide Adenine Dinucleotide Phosphate - Reduced + Cholesterol -> Water + Nicotinamide Adenine Dinucleotide Phosphate + (24S)-24-Hydroxycholesterol in the cytosol. Cholesterol 24-Hydroxylase (EC 1.14.13.98), encoded by CYP46A1. PMID 14640697, 10377398.
- Oxygen + Proton + Nicotinamide Adenine Dinucleotide Phosphate - Reduced + (24S)-24-Hydroxycholesterol -> Water + Nicotinamide Adenine Dinucleotide Phosphate + (24S)-7Alpha,24-Dihydroxycholesterol in the cytosol. 24-Hydroxycholesterol 7Alpha-Hydroxylase (EC 1.14.13.99), encoded by CYP39A1. PMID 10748047.
- Nicotinamide Adenine Dinucleotide + (24S)-7Alpha,24-Dihydroxycholesterol -> Proton + Nicotinamide Adenine Dinucleotide - Reduced + 7Alpha,24-Dihydroxycholest-4-En-3-One in the cytosol. Cholest-5-Ene-3Beta, 7Alpha-Diol 3Beta-Dehydrogenase (EC 1.1.1.181), encoded by HSD3B7. PMID 12679481, 11067870.
- Oxygen + Proton + Nicotinamide Adenine Dinucleotide Phosphate - Reduced + 7Alpha,24-Dihydroxycholest-4-En-3-One -> Water + Nicotinamide Adenine Dinucleotide Phosphate + 4-Cholesten-7',12',24-Triol-3-One in the cytosol. 7Alpha-Hydroxycholest-4-En-3-One 12Alpha-Hydroxylase (EC 1.14.13.95), encoded by CYP8B1. PMID 10051404.
- Proton + Nicotinamide Adenine Dinucleotide Phosphate - Reduced + 4-Cholesten-7',12',24-Triol-3-One -> Nicotinamide Adenine Dinucleotide Phosphate + 7Alpha,24-Dihydroxy-5Beta-Cholestan-3-One in the cytosol. Delta4-3-Oxosteroid 5Beta-Reductase (EC 1.3.1.3), encoded by AKR1D1. PMID 7508385.
- Proton + Nicotinamide Adenine Dinucleotide Phosphate - Reduced + 7Alpha,24-Dihydroxy-5Beta-Cholestan-3-One -> Nicotinamide Adenine Dinucleotide Phosphate + 5Beta-Cholestan-3Alpha,7Alpha,12Alpha,24(S)-Tetrol in the cytosol. 3Alpha-Hydroxysteroid 3-Dehydrogenase (Si-Specific) (EC 1.1.1.50), encoded by AKR1C4. PMID 11158055.
- Proton + Nicotinamide Adenine Dinucleotide Phosphate - Reduced + 7Alpha,24-Dihydroxycholest-4-En-3-One -> Nicotinamide Adenine Dinucleotide Phosphate + 7Alpha,24Alpha-Dihydroxy-5Beta-Cholestan-3-One in the cytosol. Delta4-3-Oxosteroid 5Beta-Reductase (EC 1.3.1.3), encoded by AKR1D1. PMID 7508385.
- Proton + Nicotinamide Adenine Dinucleotide Phosphate - Reduced + 7Alpha,24Alpha-Dihydroxy-5Beta-Cholestan-3-One -> Nicotinamide Adenine Dinucleotide Phosphate + 5Beta-Cholestane-3Alpha,7Alpha,24-Triol in the cytosol. 3Alpha-Hydroxysteroid 3-Dehydrogenase (Si-Specific) (EC 1.1.1.50), encoded by AKR1C4. PMID 11158055.
- Oxygen + Proton + Nicotinamide Adenine Dinucleotide Phosphate - Reduced + 5Beta-Cholestan-3Alpha,7Alpha,12Alpha,24(S)-Tetrol -> Water + Nicotinamide Adenine Dinucleotide Phosphate + 5Beta-Cholestan-3Alpha,7Alpha,12Alpha,24(S),27-Pentol in the mitochondrion. Cholestanetriol 26-Monooxygenase (EC 1.14.13.15), encoded by CYP27A1. PMID 1708392, 2019602, 9660774.
- Nicotinamide Adenine Dinucleotide Phosphate + 5Beta-Cholestan-3Alpha,7Alpha,12Alpha,24(S),27-Pentol -> Proton + Nicotinamide Adenine Dinucleotide Phosphate - Reduced + 3Alpha,7Alpha,12Alpha,24-Tetrahydroxy-5Beta-Cholestan-26-Al in the mitochondrion. Cholestanetriol 26-Monooxygenase (EC 1.14.13.15), encoded by CYP27A1. PMID 1708392, 9660774.
- Oxygen + 3 Proton + Nicotinamide Adenine Dinucleotide Phosphate - Reduced + 3Alpha,7Alpha,12Alpha,24-Tetrahydroxy-5Beta-Cholestan-26-Al -> Water + Nicotinamide Adenine Dinucleotide Phosphate + TetraHCA in the mitochondrion. Cholestanetriol 26-Monooxygenase (EC 1.14.13.15), encoded by CYP27A1. PMID 1708392, 9660774.
- Oxygen + Proton + Nicotinamide Adenine Dinucleotide Phosphate - Reduced + 5Beta-Cholestane-3Alpha,7Alpha,24-Triol -> Water + Nicotinamide Adenine Dinucleotide Phosphate + 5Beta-Cholestane-3Alpha,7Alpha,24,26-Tetrol in the mitochondrion. Cholestanetriol 26-Monooxygenase (EC 1.14.13.15), encoded by CYP27A1. PMID 1708392, 2019602, 9660774.
- Oxygen + Proton + Nicotinamide Adenine Dinucleotide Phosphate - Reduced + 5Beta-Cholestane-3Alpha,7Alpha,24,26-Tetrol -> 2 Water + Nicotinamide Adenine Dinucleotide Phosphate + 3Alpha,7Alpha,24-Trihydroxy-5Beta-Cholestan-26-Al in the mitochondrion. Cholestanetriol 26-Monooxygenase (EC 1.14.13.15), encoded by CYP27A1. PMID 1708392, 9660774.
- Oxygen + Nicotinamide Adenine Dinucleotide Phosphate - Reduced + 3Alpha,7Alpha,24-Trihydroxy-5Beta-Cholestan-26-Al -> Water + Nicotinamide Adenine Dinucleotide Phosphate + 3,7,24THCA in the mitochondrion. Cholestanetriol 26-Monooxygenase (EC 1.14.13.15), encoded by CYP27A1. PMID 1708392, 9660774.
- Adenosine Triphosphate + Coenzyme A + TetraHCA -> Water + Adenosine Monophosphate + Diphosphate + 25(R)Tetrahca Coenzyme A in the cytosol. Cholate Coenzyme A Ligase (EC 6.2.1.7), encoded by SLC27A5 or SLC27A2. PMID 10479480, 10749848, 11980911.
- Proton + Adenosine Triphosphate + Coenzyme A + Hydroxide Ion + 3,7,24THCA -> Water + Adenosine Monophosphate + Diphosphate + 3,7,24Thca Coenzyme A in the cytosol. Cholate Coenzyme A Ligase (EC 6.2.1.7), encoded by SLC27A5 or SLC27A2. PMID 10479480, 10749848, 11980911.
- 25(R)Tetrahca Coenzyme A -> (24R,25R)-3Alpha,7Alpha,12Alpha,24-Tetrahydroxy-5Beta-Cholestan-26-Oyl Coenzyme A in the peroxisome. Alpha-Methylacyl Coenzyme A Racemase (EC 5.1.99.4), encoded by AMACR. PMID 7649182, 11060344, 10655068.
- 3,7,24Thca Coenzyme A -> 3Alpha,7Alpha,24-Trihydroxy-5Beta-Cholestanoyl Coenzyme A in the peroxisome. Alpha-Methylacyl Coenzyme A Racemase (EC 5.1.99.4), encoded by AMACR. PMID 7649182, 11060344, 10655068.
- Oxygen + Proton + Nicotinamide Adenine Dinucleotide Phosphate - Reduced + Cholesterol -> Water + Nicotinamide Adenine Dinucleotide Phosphate + 27-Hydroxycholesterol in the mitochondrion. Cholestanetriol 26-Monooxygenase (EC 1.14.13.15), encoded by CYP27A1. PMID 1708392.
- Oxygen + Proton + Nicotinamide Adenine Dinucleotide Phosphate - Reduced + 27-Hydroxycholesterol -> Water + Nicotinamide Adenine Dinucleotide Phosphate + 7Alpha,27-Dihydroxycholesterol in the cytosol. 25/26-Hydroxycholesterol 7Alpha-Hydroxylase (EC 1.14.13.100), encoded by CYP7B1. PMID 10588945.
- Nicotinamide Adenine Dinucleotide + 7Alpha,27-Dihydroxycholesterol -> Proton + Nicotinamide Adenine Dinucleotide - Reduced + 7Alpha,26-Dihydroxycholest-4-En-3-One in the cytosol. Cholest-5-Ene-3Beta, 7Alpha-Diol 3Beta-Dehydrogenase (EC 1.1.1.181), encoded by HSD3B7. PMID 12679481, 11067870.
- Oxygen + Proton + Nicotinamide Adenine Dinucleotide Phosphate - Reduced + 7Alpha,26-Dihydroxycholest-4-En-3-One -> Water + Nicotinamide Adenine Dinucleotide Phosphate + 7Alpha,12Alpha,26-Trihydroxycholest-4-En-3-One in the cytosol. 7Alpha-Hydroxycholest-4-En-3-One 12Alpha-Hydroxylase (EC 1.14.13.95), encoded by CYP8B1. PMID 10051404.
- Proton + Nicotinamide Adenine Dinucleotide Phosphate - Reduced + 7Alpha,12Alpha,26-Trihydroxycholest-4-En-3-One -> Nicotinamide Adenine Dinucleotide Phosphate + 5Beta-Cholestan-7Alpha,12Alpha,27-Triol-3-One in the cytosol. Delta4-3-Oxosteroid 5Beta-Reductase (EC 1.3.1.3), encoded by AKR1D1. PMID 7508385.
- Proton + Nicotinamide Adenine Dinucleotide Phosphate - Reduced + 5Beta-Cholestan-7Alpha,12Alpha,27-Triol-3-One -> Nicotinamide Adenine Dinucleotide Phosphate + 5Beta-Cholestane-3Alpha,7Alpha,12Alpha,26-Tetrol in the cytosol. 3Alpha-Hydroxysteroid 3-Dehydrogenase (Si-Specific) (EC 1.1.1.50), encoded by AKR1C4. PMID 11158055.
- Proton + Nicotinamide Adenine Dinucleotide Phosphate - Reduced + 7Alpha,26-Dihydroxycholest-4-En-3-One -> Nicotinamide Adenine Dinucleotide Phosphate + 7Alpha,26-Dihydroxy-5Beta-Cholestan-3-One in the cytosol. Delta4-3-Oxosteroid 5Beta-Reductase (EC 1.3.1.3), encoded by AKR1D1. PMID 7508385.
- Proton + Nicotinamide Adenine Dinucleotide Phosphate - Reduced + 7Alpha,26-Dihydroxy-5Beta-Cholestan-3-One -> Nicotinamide Adenine Dinucleotide Phosphate + 5Beta-Cholestane-3Alpha,7Alpha,26-Triol in the cytosol. 3Alpha-Hydroxysteroid 3-Dehydrogenase (Si-Specific) (EC 1.1.1.50), encoded by AKR1C4. PMID 11158055.
- Oxygen + Proton + Nicotinamide Adenine Dinucleotide Phosphate - Reduced + Cholesterol -> Water + Nicotinamide Adenine Dinucleotide Phosphate + 20-Hydroxycholesterol in the endoplasmic reticulum. Cholesterol 25-Hydroxylase (EC 1.14.99.38), encoded by CH25H. PMID 9852097.
- Nicotinamide Adenine Dinucleotide + 20-Hydroxycholesterol -> Proton + Nicotinamide Adenine Dinucleotide - Reduced + 7Alpha-Hydroxycholest-4-En-3-One in the endoplasmic reticulum. 3Beta-Hydroxy-Delta5-Steroid Dehydrogenase (EC 1.1.1.145, 5.3.3.1), encoded by HSD3B1 or HSD3B2. PMID 11067870, 11454857, 10599696, 1401999.
- Oxygen + Proton + Nicotinamide Adenine Dinucleotide Phosphate - Reduced + Cholesterol -> Water + Nicotinamide Adenine Dinucleotide Phosphate + 27-Hydroxycholesterol in the endoplasmic reticulum. Cholesterol 25-Hydroxylase (EC 1.14.99.38), encoded by CH25H. PMID 9852097.
- Oxygen + Proton + Nicotinamide Adenine Dinucleotide Phosphate - Reduced + 27-Hydroxycholesterol -> Water + Nicotinamide Adenine Dinucleotide Phosphate + 7Alpha,27-Dihydroxycholesterol in the endoplasmic reticulum. Oxysterol 7Alpha-Hydroxylase (EC 1.14.13.17), encoded by CYP7B1. NJ - substrates by similarity/analogy to hydroxylase reactions (literature notes NADH can often be used in place of NADPH)
- Oxygen + Proton + Nicotinamide Adenine Dinucleotide Phosphate - Reduced + Cholesterol -> Water + Nicotinamide Adenine Dinucleotide Phosphate + 27-Hydroxycholesterol in the cytosol. Cholesterol 25-Hydroxylase (EC 1.14.99.38), encoded by CH25H. PMID 9852097.
- Oxygen + Proton + Nicotinamide Adenine Dinucleotide Phosphate - Reduced + 27-Hydroxycholesterol -> Water + Nicotinamide Adenine Dinucleotide Phosphate + 7Alpha,27-Dihydroxycholesterol in the cytosol. RE1803 (EC 1.14.13.17), no gene assigned. PMID 11067870, 11181760, 11454857.
- Oxygen + 2 Proton + Nicotinamide Adenine Dinucleotide Phosphate - Reduced + Lithocholate -> Water + Nicotinamide Adenine Dinucleotide Phosphate + Hyodesoxycholic Acid in the cytosol. Lithocholic acid 1beta-hydroxylase (EC 1.14.13.97), encoded by CYP3A4. PMID 10216279, 17263554. KEGG R07206. CYP3A4 transforms lithocholic acid into hyodeoxycholic acid, 1?-hydroxy-LCA, 3-dehydro-LCA, and 6?-hydroxy-3-oxo-5?-cholanoic acid. CYP3A4 is also expressed in the small and large intestine. AH
- Uridine-5'-Diphosphate-Glucuronate + Hyodesoxycholic Acid -> Proton + Uridine Diphosphate + Hyodeoxycholic acid-24glucuronide, HDCA-24G in the cytosol. UDP-Glucuronosyltransferase (UGT) cytosolic (hyodeoxycholic acid) (EC 2.4.1.17), encoded by UGT1A3 or UGT2A1 or UGT2A3. PMID 10529008, 8244999, 21995321, 23756265. UDP-glucuronosyltransferase UGT1A3 converts hyodeoxycholic acid (HDCA) to HDCA-24glucuronide (HDCA-24G). UGT2A1 in the sIEC and UGT2A3  in the colonocyte also carry out this reaction. AH
- Uridine-5'-Diphosphate-Glucuronate + Hyodesoxycholic Acid -> Proton + Uridine Diphosphate + Hyodeoxycholic acid-6glucuronide, HDCA-6G in the cytosol. UDP-Glucuronosyltransferase (UGT) cytosolic (hyodeoxycholic acid) (EC 2.4.1.17), encoded by UGT2B4 or UGT2B7 or UGT2A1 or UGT2A3. PMID 10529008, 8244999, 23756265. UGT2B4 and UGT2B7 perform glucuronide conjugation of hyodeoxycholic acid. UGT2B4 glucuronidates hyodeoxycholic acid at the 6a-hydroxyl position. UGT2B7 is also expressed in the sIEC. UGT2A1 in the sIEC and UGT2A3  in the colonocyte also carry out this reaction. AH
- (25R)-3Alpha,7Alpha,12Alpha-Trihydroxy-5Beta-Cholestan-26-Oyl Coenzyme A -> (25S)-3Alpha,7Alpha,12Alpha-Trihydroxy-5Beta-Cholestan-26-Oyl Coenzyme A in the mitochondrion. Alpha-Methylacyl Coenzyme A Racemase (EC 5.1.99.4), encoded by AMACR. PMID 11864182, 11060344, 10709654.
- Oxygen + (25S)-3Alpha,7Alpha,12Alpha-Trihydroxy-5Beta-Cholestan-26-Oyl Coenzyme A -> Hydrogen Peroxide + 3Alpha,7Alpha,12Alpha-Trihydroxy-5Beta-Cholest-24-Enoyl Coenzyme A in the mitochondrion. Acyl Coenzyme A Oxidase (EC 1.3.3.6, 1.17.99.-), encoded by ACOX3 or ACOX1. PMID 10709654.
- Oxygen + Proton + Nicotinamide Adenine Dinucleotide Phosphate - Reduced + Lithocholate -> 2 Water + Nicotinamide Adenine Dinucleotide Phosphate + 3-dehydro-Lithocholate in the cytosol. 3-dehydro-lithocholic acid formation (EC 1.14.13.97), encoded by CYP3A4. PMID 15708356, 17263554. CYP3A4 converts LCA, DCA, CDCA, and CA into 3-dehydro bile acids.CYP3A4 is also expressed in the small and large intestine. AH
- Uridine-5'-Diphosphate-Glucuronate + Cholate -> Uridine Diphosphate + Cholic acid-24glucuronide, CA-24G in the endoplasmic reticulum. UDP-Glucuronosyltransferase (UGT) (cholic acid) (EC 2.4.1.17), encoded by UGT2A1. PMID 10529008, 8244999, 21995321, 23756265. UDP-glucuronosyltransferase UGT2A1 converts cholic acid (CA) to CA-24glucuronide (CA-24G). UGT2A1 is expressed in the sIEC. AH
- Uridine-5'-Diphosphate-Glucuronate + Chenodeoxycholate -> Uridine Diphosphate + Chenodeoxycholic acid-24glucuronide, CDCA-24G in the endoplasmic reticulum. UDP-Glucuronosyltransferase (UGT) (chenodeoxycholic acid) (EC 2.4.1.17), encoded by UGT1A3 or UGT2A1 or UGT2A3. PMID 17058234, 23756265, 25210150. UDP-glucuronosyltransferase UGT1A3 performs glucuronidation of chenodeoxycholic acid (CDCA) to CDCA-24glucuronide (CDCA-24G) in the liver. UGT2A1 in the sIEC and UGT2A3  in the colonocyte also carry out this reaction. AH
- Uridine-5'-Diphosphate-Glucuronate + Chenodeoxycholate -> Uridine Diphosphate + Chenodeoxycholic acid-3glucuronide, CDCA-3G in the endoplasmic reticulum. UDP-Glucuronosyltransferase (UGT) ER (chenodeoxycholic acid) (EC 2.4.1.17), encoded by UGT2B7 or UGT2A1 or UGT2A3. PMID 17058234, 23756265, 25210150, 16749861, 10529008. Liver microsomes form CDCA-3glucuronide (CDCA-3G) by UGT2B7 (weakly). UGT2A1 in the sIEC and UGT2A3  in the colonocyte also carry out this reaction. AH
- Uridine-5'-Diphosphate-Glucuronate + Hyocholic acid; gamma-Muricholate -> Uridine Diphosphate + Hyocholic acid-24glucuronide, HCA-24G in the endoplasmic reticulum. UDP-Glucuronosyltransferase (UGT) (hyocholic acid) (EC 2.4.1.17), encoded by UGT2B7 or UGT2A1 or UGT2A3. PMID 10529008, 8244999, 21995321, 23756265. UDP-glucuronosyltransferase UGT2B7 converts hyocholic acid (HCA) to HCA-24glucuronide (HCA-24G). UGT2A1 in the sIEC and UGT2A3  in the colonocyte also carry out this reaction. AH
- Uridine-5'-Diphosphate-Glucuronate + Hyocholic acid; gamma-Muricholate -> Uridine Diphosphate + Hyocholic acid-6glucuronide, HCA-6G in the endoplasmic reticulum. UDP-Glucuronosyltransferase (UGT) ER (hyocholic acid) (EC 2.4.1.17), encoded by UGT2B4 or UGT2B7. PMID 10529008, 8244999, 23756265. UGT2B4 and UGT2B7 perform glucuronide conjugation of hyocholic acid at the 6a-hydroxyl position. UGT2B7 is also expressed in the sIEC. AH
- Uridine-5'-Diphosphate-Glucuronate + Hyodesoxycholic Acid -> Proton + Uridine Diphosphate + Hyodeoxycholic acid-24glucuronide, HDCA-24G in the endoplasmic reticulum. UDP-Glucuronosyltransferase (UGT) (hyodeoxycholic acid) (EC 2.4.1.17), encoded by UGT1A3 or UGT2A1 or UGT2A3. PMID 10529008, 8244999, 21995321, 23756265. UDP-glucuronosyltransferase UGT1A3 converts hyodeoxycholic acid (HDCA) to HDCA-24glucuronide (HDCA-24G). UGT2A1 in the sIEC and UGT2A3  in the colonocyte also carry out this reaction. AH
- Uridine-5'-Diphosphate-Glucuronate + Hyodesoxycholic Acid -> Proton + Uridine Diphosphate + Hyodeoxycholic acid-6glucuronide, HDCA-6G in the endoplasmic reticulum. UDP-Glucuronosyltransferase (UGT) ER (hyodeoxycholic acid) (EC 2.4.1.17), encoded by UGT2B4 or UGT2B7 or UGT2A1 or UGT2A3. PMID 10529008, 8244999, 23756265. UGT2B4 and UGT2B7 perform glucuronide conjugation of hyodeoxycholic acid. UGT2B4 glucuronidates hyodeoxycholic acid at the 6a-hydroxyl position. UGT2B7 is also expressed in the sIEC. UGT2A1 in the sIEC and UGT2A3  in the colonocyte also carry out this reaction. AH
- Uridine-5'-Diphosphate-Glucuronate + Lithocholate -> Uridine Diphosphate + Lithocholic acid-24glucuronide, CDCA-24G in the cytosol. UDP-Glucuronosyltransferase (UGT) cytosolic (lithocholic acid) (EC 2.4.1.17), encoded by UGT1A3 or UGT2B7 or UGT2A1 or UGT2A3. PMID 17058234, 23756265, 25210150. Human UGT1A3 is the major enzyme for the hepatic production of LCA-24G. UGT2B7 is a minor enzyme and also expressed in the sIEC. UGT2A1 in the sIEC and UGT2A3  in the colonocyte also carry out this reaction. AH
- Uridine-5'-Diphosphate-Glucuronate + Lithocholate -> Uridine Diphosphate + Lithocholic acid-24glucuronide, CDCA-24G in the endoplasmic reticulum. UDP-Glucuronosyltransferase (UGT) ER (lithocholic acid) (EC 2.4.1.17), encoded by UGT1A3 or UGT2B7 or UGT2A1 or UGT2A3. PMID 17058234, 23756265, 25210150. Human UGT1A3 is the major enzyme for the hepatic production of LCA-24G. UGT2B7 is a minor enzyme and also expressed in the sIEC. UGT2A1 in the sIEC and UGT2A3  in the colonocyte also carry out this reaction. AH
- Uridine-5'-Diphosphate-Glucuronate + Lithocholate -> Uridine Diphosphate + Lithocholic acid-3glucuronide, CDCA-3G in the cytosol. UDP-Glucuronosyltransferase (UGT) cytosolic (lithocholic acid) (EC 2.4.1.17), encoded by UGT2B7 or UGT2A1 or UGT2A3. PMID 17058234, 23756265, 25210150, 16749861, 10529008, 21995321. Liver microsomes form LCA-3glucuronide (LCA-3G) by UGT2B7. UGT2B7 activity is also present in the sIEC.  UGT2A1 in the sIEC and UGT2A3  in the colonocyte also carry out this reaction. AH
- Uridine-5'-Diphosphate-Glucuronate + Lithocholate -> Uridine Diphosphate + Lithocholic acid-3glucuronide, CDCA-3G in the endoplasmic reticulum. UDP-Glucuronosyltransferase (UGT) ER (lithocholic acid) (EC 2.4.1.17), encoded by UGT2B7 or UGT2A1 or UGT2A3. PMID 17058234, 23756265, 25210150, 16749861, 10529008, 21995321. Liver microsomes form LCA-3glucuronide (LCA-3G) by UGT2B7. UGT2B7 activity is also present in the sIEC.  UGT2A1 in the sIEC and UGT2A3  in the colonocyte also carry out this reaction. AH
- 3'-Phosphoadenylyl Sulfate + Lithocholate -> Proton + Adenosine 3,5-Bismonophosphate + Lithocholic acid 3-sulfate in the cytosol. Lithocholic acid sulfotransferase (EC 2.8.2.14), encoded by SULT2A1. PMID 16949895, 19131563, 25210150. Sulfotransferase-2A1 catalyzes the formation of bile acid sulfates (BA-sulfates) for conjugated and unconjugated bile acids. Bile acid sulfation occurs mainly in the liver but is also detected in the small intestine.

Subsystem: Bile acid synthesis